A compound

## Properties
- Formula: C9H11FN2O5
- Exact mass: 246.0652
- Mol weight: 246.19

## Reactions
- 5-FU + 2-Deoxy-D-ribose 1-phosphate <=> this compound + Orthophosphate (R08230, EC 2.4.2.4)
- this compound + ATP <=> 5-Fluorodeoxyuridine monophosphate + ADP (R08233, EC 2.7.1.21)

## Pathways
- Drug metabolism - other enzymes (map00983)

Name of this compound: 5-Fluorodeoxyuridine
KEGG compound C11736
Also called: Floxuridine

## Comment
- Same as: D04197

## Cross-references
- CAS: 50-91-9
- PubChem: 13901
- NIKKAJI: J4.488A
